Ortholog: next to BRCA1 gene 1 protein
KEGG ortholog K17987
Symbol: NBR1

Pathways
- Mitophagy - animal (map04137)
- Autophagy - animal (map04140)

Functional classification
- KEGG Orthology (KO) > Brite Hierarchies > Protein families: genetic information processing > Membrane trafficking
- KEGG Orthology (KO) > Brite Hierarchies > Protein families: genetic information processing > Mitochondrial biogenesis
- Membrane trafficking > Autophagy > Mitophagy > PINK1-Parkin associated proteins
- Membrane trafficking > Autophagy > Pexophagy > Other pexophagy associated proteins
- Membrane trafficking > Autophagy > Aggrephagy > Cargo receptors
- Membrane trafficking > Autophagy > Xenophagy > Cargo receptors
- Membrane trafficking > Autophagy > Other autophagy associated proteins > Midbophagy
- Mitochondrial biogenesis > Mitochondrial quality control factors > Mitophagy factors > Other mitophagy factors

Genes in model organisms
- Homo sapiens (human): NBR1
- Mus musculus (house mouse): Nbr1
- Arabidopsis thaliana (thale cress): NBR1
- Rattus norvegicus (rat): Nbr1
- Danio rerio (zebrafish): nbr1a, nbr1b
- Oryza sativa japonica (Japanese rice): ta4, ta5

References
- Kirkin V et al. A role for NBR1 in autophagosomal degradation of ubiquitinated substrates. Mol Cell 33:505-16 (2009) doi:10.1016/j.molcel.2009.01.020
